MsmR regulon
Bifidobacterium adolescentis ATCC 15703, RegPrecise 3

Biological process: Carbohydrate metabolism
Regulator family: LacI
Regulator locus tag: BAD_1584
Regulog: MsmR - Bifidobacteriaceae
Regulator type: Transcription factor
Size: 5 genes in 2 operons
Method: comparative genomics reconstruction; positions are relative to the first gene's start codon

Regulated operons:
- msmE-msmF-msmF-PF11175. Sites: TAATCGAAACGTTTCAATGA at -186 (score 6.7); TCATCGAAACGTTTCAATAC at -78 (score 6). Genes: msmE (BAD_1585): Multiple sugar ABC transporter, substrate-binding protein; msmF (BAD_1586): Multiple sugar ABC transporter, permease protein 1; msmF (BAD_1587): Multiple sugar ABC transporter, permease protein 2; PF11175 (BAD_1588): Protein of unknown function (DUF2961).
- msmR. Sites: TAAGTGAAACGTTTCGACGA at -70 (score 5.9); TCGACGAAACGATTCGATAA at -57 (score 5.5). Genes: msmR (BAD_1584): Multiple sugar utilization transcriptional regulator MsmR, LacI family.
